pentanal (cpd15621) in ModelSEED biochemistry

formula C5H10O, charge 0, mass 86.0; SMILES CCCCC=O; InChIKey HGBOYTHUEUWSSQ-UHFFFAOYSA-N

Synonyms: 1-pentanal; Amyl aldehyde; Amylaldehyde; Pentyl aldehyde; Valeral; Valeric aldehyde; Valeryl aldehyde; Valerylaldehyde

MetaCyc CPD-9053; ChEBI 84069; BiGG ptal

Formed in:
- O2 + FMNH2 + pentanesulfonate => H2O + FMN + Sulfite + pentanal (rxn12779)
- NADP + H+ + (E)-2-pentenol <=> NADPH + pentanal (rxn35986, EC 1.1.1.71)
- NAD + H+ + (E)-2-pentenol <=> NADH + pentanal (rxn35987, EC 1.1.1.71)
- NADP + H+ + methylbutenol <=> NADPH + pentanal (rxn35990, EC 1.1.1.71)
- NAD + H+ + methylbutenol <=> NADH + pentanal (rxn35991, EC 1.1.1.71)
- NADP + 1-Pentanol <=> NADPH + H+ + pentanal (rxn36312, EC 1.1.1.71)
- NAD + 1-Pentanol <=> NADH + H+ + pentanal (rxn36313, EC 1.1.1.71)
- O2 + 2-Oxoglutarate + pentyl sulfate => CO2 + Succinate + Sulfate + H+ + pentanal (rxn55931)
- ATP + NADPH + H+ + Valerate <=> NADP + PPi + AMP + pentanal (rxn56627)
Consumed in:
- H2O + NAD + pentanal => NADH + 2 H+ + Valerate (rxn09972, EC 1.2.1.5)
- H2O + NADP + pentanal => NADPH + 2 H+ + Valerate (rxn36641, EC 1.2.1.5)
- NAD + CoA + pentanal <=> NADH + H+ + Pentanoyl-CoA (rxn52198)